Data on one enzyme class from the literature (BRENDA) (part 2 of 8)
KM in Homo sapiens: 0.195 mM for L-histidine [Raju 1998c]; 0.2 mM for cAMP-dependent protein kinase-derived peptide [Raju 1998c]; NMT1 and NMT2 have 30 and 130fold lower Km values for Nef than Gag, respectively. Michaelis-Menten kinetics, and kinetic modelling of isozymes, overview [Seaton 2008]; 0.0015 mM for HIV1 Nef protein N-terminal peptide (pH 7.4, 37°C, isozyme NMT2) [Seaton 2008]; 0.011 mM for HIV1 Nef protein N-terminal peptide (pH 7.4, 37°C, isozyme NMT1) [Seaton 2008]; 0.196 mM for HIV1 Gag protein N-terminal peptide (pH 7.4, 37°C, isozyme NMT2) [Seaton 2008]; 0.33 mM for HIV1 Gag protein N-terminal peptide (pH 7.4, 37°C, isozyme NMT1) [Seaton 2008]; 0.00276 mM for peptide Hs pp60src(2-9) (pH 7.9-8.0, 25°C, isozyme NMT1) [Goncalves 2012a]; 0.00277 mM for peptide Hs pp60src(2-9) (pH 7.9-8.0, 25°C, isozyme NMT2) [Goncalves 2012a]; 0.00724 mM for myristoyl-CoA (pH 7.9-8.0, 25°C, isozyme NMT2) [Goncalves 2012a]; 0.00824 mM for myristoyl-CoA (pH 7.9-8.0, 25°C, isozyme NMT1) [Goncalves 2012a]; 0.00057 mM for myristoyl-CoA (wild-type, pH 7.5, 25°C) [Kumar 2015]; 0.00104 mM for myristoyl-CoA (N-terminal truncation mutant, pH 7.5, 25°C) [Kumar 2015]; 0.0144 mM for HIV-1 negative regulatory factor (N-terminal truncation mutant, pH 7.5, 25°C) [Kumar 2015]; 0.0257 mM for HIV-1 negative regulatory factor (wild-type, pH 7.5, 25°C) [Kumar 2015]; 0.018 mM for myristoyl-CoA (wild-type, pH 8.0, 30°C) [Dian 2020]; 0.02 mM for myristoyl-CoA (mutant V181A, pH 8.0, 30°C) [Dian 2020]; 0.033 mM for myristoyl-CoA (mutant Y180F/N246A, pH 8.0, 30°C) [Dian 2020]; 0.051 mM for myristoyl-CoA (mutant K107E/K252E, pH 8.0, 30°C) [Dian 2020]; 0.054 mM for myristoyl-CoA (mutant V181L, pH 8.0, 30°C) [Dian 2020]; 0.187 mM for myristoyl-CoA (mutant Y192A, pH 8.0, 30°C) [Dian 2020]; 0.765 mM for myristoyl-CoA (mutant Y180A, pH 8.0, 30°C) [Dian 2020]
kcat in Homo sapiens: 0.032 s-1 for HIV1 Nef protein N-terminal peptide (pH 7.4, 37°C, isozyme NMT2) [Seaton 2008]; 0.052 s-1 for HIV1 Nef protein N-terminal peptide (pH 7.4, 37°C, isozyme NMT1) [Seaton 2008]; 0.107 s-1 for HIV1 Gag protein N-terminal peptide (pH 7.4, 37°C, isozyme NMT2) [Seaton 2008]; 0.265 s-1 for HIV1 Gag protein N-terminal peptide (pH 7.4, 37°C, isozyme NMT1) [Seaton 2008]; 0.16 s-1 for myristoyl-CoA (mutant Y180A, pH 8.0, 30°C) [Dian 2020]; 0.33 s-1 for myristoyl-CoA (mutant V181L, pH 8.0, 30°C) [Dian 2020]; 0.36 s-1 for myristoyl-CoA (mutant V181A, pH 8.0, 30°C) [Dian 2020]; 0.41 s-1 for myristoyl-CoA (wild-type, pH 8.0, 30°C) [Dian 2020]; 0.68 s-1 for myristoyl-CoA (mutant Y180F/N246A, pH 8.0, 30°C) [Dian 2020]; 0.93 s-1 for myristoyl-CoA (mutant Y192A, pH 8.0, 30°C) [Dian 2020]; 1.33 s-1 for myristoyl-CoA (mutant K107E/K252E, pH 8.0, 30°C) [Dian 2020]
kcat/KM in Homo sapiens: 0.98 mM-1 s-1 for HIV1 Gag protein N-terminal peptide (pH 7.4, 37°C, isozyme NMT2) [Seaton 2008]; 1 mM-1 s-1 for HIV1 Gag protein N-terminal peptide (pH 7.4, 37°C, isozyme NMT1) [Seaton 2008]; 4.9 mM-1 s-1 for HIV1 Nef protein N-terminal peptide (pH 7.4, 37°C, isozyme NMT1) [Seaton 2008]; 23.6 mM-1 s-1 for HIV1 Nef protein N-terminal peptide (pH 7.4, 37°C, isozyme NMT2) [Seaton 2008]; 0.206 mM-1 s-1 for myristoyl-CoA (mutant Y180A, pH 8.0, 30°C) [Dian 2020]; 4.96 mM-1 s-1 for myristoyl-CoA (mutant Y192A, pH 8.0, 30°C) [Dian 2020]; 6.17 mM-1 s-1 for myristoyl-CoA (mutant V181L, pH 8.0, 30°C) [Dian 2020]; 18.54 mM-1 s-1 for myristoyl-CoA (mutant V181A, pH 8.0, 30°C) [Dian 2020]; 20.92 mM-1 s-1 for myristoyl-CoA (mutant Y180F/N246A, pH 8.0, 30°C) [Dian 2020]; 23.5 mM-1 s-1 for myristoyl-CoA (wild-type, pH 8.0, 30°C) [Dian 2020]; 25.85 mM-1 s-1 for myristoyl-CoA (mutant K107E/K252E, pH 8.0, 30°C) [Dian 2020]
Specific activity in Homo sapiens: 0.248 µmol/min/mg (purified wild-type enzyme) [Raju 1996]; 0.0000055 µmol/min/mg (cytosol fraction, HeLa cells) [McIlhinney 1996]; 0.000035 µmol/min/mg (recombinant enzyme from COS-7 cells) [Giang 1998]; 0.000039 µmol/min/mg (recombinant enzyme from COS-7 cells) [Giang 1998]
Function in Homo sapiens: physiological function (NMT1 is essential for the differentiation of U937 cells) [Shrivastav 2008]; malfunction (NMT plays a role in epilepsy) [Lakshmikuttyamma 2008]; physiological function (N-myristoylation is a co-translational, irreversible addition of a fatty acyl moiety to the amino terminus of many eukaryotic cellular proteins. These myristoylated proteins in the cell have diverse biological functions such as signal transduction, cellular transformation and oncogensis) [Lakshmikuttyamma 2008]; physiological function (myristoyl-CoA:protein N-myristoyltransferase is a ubiquitous enzyme in eukaryotes that catalyzes the co- and posttranslational transfer of a C14 saturated fatty acid (myristic acid) from myristoyl-CoA to the N-terminal glycine residue of target proteins) [Goncalves 2012a]; human NMT-1 specifically myristoylates Nef and the two proteins are able to remain associated through immunoprecipitation and purification steps, Nef:NMT complex structure analysis, overview [Morgan 2011]; physiological function (the HIV-1 accessory protein Nef is N-terminally myristoylated and this posttranslational modification is essential for Nef function in AIDS progression, Nef has no known catalytic activity but rather binds to a number of host-cell proteins. Transfer of a myristate group from myristoyl coenzyme A to Nef occurs cotranslationally and is catalyzed by human N-myristoyl transferase-1. Myristoylated Nef adopts a different tertiary and quaternary structure than non-myristoylated Nef, but conformational changes in Nef are no result of myristoylation, overview. NMT might chaperone Nef to the membrane and thereby protect the myristic acid group from the cytosol rather than Nef operating through a myristic acid switch mechanism) [Morgan 2011]; evolution (N-myristoyltransferase is an ubiquitously distributed enzyme and belongs to the GCN5 acetyltransferase superfamily. NMT exists as a single copy gene in lower eukaryotes, whereas in higher eukaryotes, two genes encoding for the two isoforms of NMT have been identified. The NMT1 isoform is homologous to the NMT from lower eukaryotes) [Kumar 2011]; physiological function (isozyme NMT1 is essential for growth and development, during which rapid cellular proliferation is required, in a variety of organisms. NMT1 is also reported to be elevated in many cancerous states, which also involve rapid cellular growth, albeit in an unwanted and uncontrolled manner. During the co-translational protein myristoylation, the initiator methionine at the N-terminus is removed by methionine aminopeptidase thus allowing the exposure of a glycine residue on an available myristoylation site. Myristoylation increases protein lipophilicity and controls the functioning of proteins by targeting them to specific localizations, promoting specific protein-protein and protein-lipid interactions and ligand-induced conformational changes. Roles of NMT in leukocytic differentiation processes and the roles of NMT1 in neutrophil apoptosis) [Kumar 2011]
Function in Homo sapiens: physiological function (several RNA-binding proteins including ribosomal proteins, NMT isozymes, and hnRNP A2/B1 bind to NMT1, as mediated mainly by RNA. Only hRNP A2/B1 associates with NMT1 without mediation by RNA. Knockdown of hnRNP A2/B1 results in the enhancement of viral replication with an increase in the expression level of viral RNA in HIV-1-producing cells. Knockdown of NMT1 results in the attenuation of viral replication with the decrease in the expression level of viral RNA in HIV-1-producing cells. Overexpression of NMT1 induces the enhancement of viral replication with the increase in the expression level of the viral RNA) [Ohta 2015]; metabolism (both N-myristoyltransferases NMT1 and NMT2 are cleaved during apoptosis. The caspase-3- or -8-mediated cleavage of NMT1 at Asp72 precedes the cleavage of NMT2 by caspase-3 mainly at Asp25. The cleavage of NMTs does not significantly affect their activity in apoptotic cells until the 8 h time point. The cleavage of the predominantly membrane bound NMT1 removes a polybasic domain stretch and leads to a cytosolic relocalization, whereas predominantly cytosolic NMT2 relocalizes to membranes when cleaved after the removal of a negatively charged domain) [Perinpanayagam 2013]; physiological function (acyl-CoA binding protein, acyl-CoA binding domain (ACBD)6, stimulates the myristoyltransferase reaction of isoform NMT2. The stimulatory effect requires interaction between ACBD6 and NMT2, and is enhanced by binding of ACBD6 to its ligand, C18:2 -CoA. The presence of ACBD6 prevents competition of the myristoyltransferase reaction by C16 -CoA. Mutants of ACBD6 that are either deficient in ligand binding to the N-terminal ACBD or unable to interact with NMT2 do not stimulate activity of NMT2, nor can they protect the enzyme from utilizing the competitor C16 -CoA) [Soupene 2016]
Localisation in Homo sapiens: cytosol (major part) [McIlhinney 1996]; membrane (minor part) [McIlhinney 1996]; membrane (NMT activity remains associated with the transmembrane fraction even after extensive washings) [Selvakumar 2005]; cytosol [Selvakumar 2007b, Lakshmikuttyamma 2008]; cytosol (predominantly) [Shrivastav 2008]; membrane (associated at the cytoplasmic side of the membrane) [Morgan 2011]; cytosol (predominantly cytosolic isoform NMT2 relocalizes to membranes when cleaved by caspases) [Perinpanayagam 2013]; membrane (caspase-mediated cleavage of the predominantly membrane bound isoform NMT1 removes a polybasic domain stretch and leads to a cytosolic relocalization) [Perinpanayagam 2013]
Source tissue in Homo sapiens: HeLa cell [McIlhinney 1996, McIlhinney 1998, Selvakumar 2005, Perinpanayagam 2013]; liver [Young 1997, Selvakumar 2007b]; HEK-293 cell [McIlhinney 1998, Ohta 2015]; lymphocyte [McIlhinney 1998]; HT-29 cell [Selvakumar 2004]; HEL TIB 180 cell (erythroleukemia cell line) [Selvakumar 2005]; colorectal adenocarcinoma cell (overexpression of NMT2. Caspase-3 interacts with NMT2) [Selvakumar 2006b]; colorectal cancer cell (overexpression of NMT2 in colorectal cancer tissues) [Selvakumar 2007a]; brain tumor cell (elevated NMT activity and higher protein expressions. Higher NMT activity in WHO grade I malignancy, compared with others of higher WHO grades) [Lu 2005]; spleen [Selvakumar 2007b]; U-937 cell [Shrivastav 2008]; brain [Lakshmikuttyamma 2008]; bone marrow cell [Kumar 2011]; colon (the myristoylated tyrosine kinases, pp60c-src and pp60c-yes, are observed to be several fold higher in colonic preneoplastic lesions and neoplasms compared with normal colon cells) [Kumar 2011]; colonic neoplasm cell (the myristoylated tyrosine kinases, pp60c-src and pp60c-yes, are observed to be several fold higher in colonic preneoplastic lesions and neoplasms compared with normal colon cells) [Kumar 2011]; leukocyte [Kumar 2011]; macrophage [Kumar 2011]; neutrophil [Kumar 2011]; peripheral blood mononuclear cell [Kumar 2011]; TZM-bl cell [Ohta 2015]; JURKAT cell [Perinpanayagam 2013]
Post-translational modification in Homo sapiens: phosphoprotein (NMT is phosphorylated by non-receptor tyrosine kinase family members of Lyn, Fyn, and Lck and dephosphorylated by the Ca2+/calmodulin-dependent protein phosphatase, calcineurin) [Selvakumar 2006a]
Variants in Homo sapiens: E289G (site-directed mutagenesis, 37.8% remaining activity) [Raju 1998c]; E289G/E290G (site-directed mutagenesis, no remaining activity) [Raju 1998c]; E289G/E290G/E292G (site-directed mutagenesis, no remaining activity) [Raju 1998c]; E289G/E292G (site-directed mutagenesis, 7% remaining activity) [Raju 1998c]; E290G (site-directed mutagenesis, no remaining activity) [Raju 1998c]; E292G (site-directed mutagenesis, 77.6% remaining activity) [Raju 1998c]; E292H (site-directed mutagenesis, 76% remaining activity) [Raju 1998c]; H293G (site-directed mutagenesis, no remaining activity) [Raju 1998c]; H293N (site-directed mutagenesis, no remaining activity) [Raju 1998c]; V291G (site-directed mutagenesis, no remaining activity) [Raju 1998c]; selectively depletion by siRNA of NMT1 and/or NMT2 from HEK-293T cells expressing a recombinant NefsgGFP fusion protein, NMT1 depletion has minimal effect on the intracellular distribution of Nef-sgGFP, whereas depletion of NMT2 alters distribution to a diffuse, widespread pattern, mimicking that of a myristoylation-deficient mutant of Nef-sgGFP, overview [Seaton 2008]; NMT1 knockout in U-937 cells by siRNA leads to defective monocytic differentiation [Shrivastav 2008]; characterziation of a truncation mutant devoid of 28 N-terminal amino acids from the catalytic module. The deletion of the N-terminal peptide has no effect on the enzyme stability. Mutant displays an 3fold increase in enzymatic. The N-terminal region in the catalytic module serves as a regulatory control element [Kumar 2015]; K107E/K252E (substitution does not alter catalytic efficiency with respect to the wild-type) [Dian 2020]; V181A (78% of wild-type activity) [Dian 2020]; V181L (26% of wild-type activity) [Dian 2020]; Y180A (0.9% of wild-type activity) [Dian 2020]; Y180F/N246A (substitution does not alter catalytic efficiency with respect to the wild-type) [Dian 2020]; Y180P (less than 0.01% of wild-type activity) [Dian 2020]; Y192A (21% of wild-type activity) [Dian 2020]
Subunits in Homo sapiens: monomer (1 * 49000, tag cleaved off by enterokinase, SDS-PAGE) [Raju 1996]; monomer (x * 63000, SDS-PAGE) [McIlhinney 1996]; monomer (1 * 62000, native from, SDS-PAGE) [Young 1997]; monomer (1 * 48000, recombinant h211NMT, SDS-PAGE) [Young 1997]; monomer (1 * 60000, recombinant h28NMT, SDS-PAGE) [Young 1997]; monomer (1 * 65000, isoform 2, SDS-PAGE) [Giang 1998]; monomer (1 * 49000-68000, several forms of isoform 1, SDS-PAGE) [Giang 1998]; monomer (1 * 62000-63000, splice variant 1, SDS-PAGE) [McIlhinney 1998]; monomer (1 * 48000, splice variant 2 from in vitro translation, also recombinant enzyme from Escherichia coli, SDS-PAGE) [McIlhinney 1998]; 2 different splice variants with 48000 Da and 63000 Da [McIlhinney 1998]; NMT consists of saddle-shaped beta-sheet flanked by alpha helices and exhibits a pseudo twofold symmetry with regions corresponding to the N- and C-terminal portions of the enzyme. The N-terminal half forms the myristoyl-CoA-binding site, whereas the C-terminal half forms the major portion of the peptide-binding site [Kumar 2011]
Molecular weight in Homo sapiens: 49000 Da (1 * 49000, tag cleaved off by enterokinase, SDS-PAGE) [Raju 1996]; 63000 Da (x * 63000, SDS-PAGE) [McIlhinney 1996]; 48000 Da (1 * 48000, recombinant h211NMT, SDS-PAGE) [Young 1997]; 60000 Da (1 * 60000, recombinant h28NMT, SDS-PAGE) [Young 1997]; 62000 Da (1 * 62000, native from, SDS-PAGE) [Young 1997]; amino acid sequence alignment and comparison, isoforms 1 and 2 [Giang 1998]; 65000 Da (1 * 65000, isoform 2, SDS-PAGE) [Giang 1998]; amino acid sequence, alignment [McIlhinney 1998]; 48000 Da (1 * 48000, splice variant 2 from in vitro translation, also recombinant enzyme from Escherichia coli, SDS-PAGE) [McIlhinney 1998]; 48000 Da [Selvakumar 2005]
pH optimum in Homo sapiens: 7.5 (assay at) [Giang 1998]; 7.4 (assay at) [Pasha 2002, Seaton 2008, Shrivastav 2008, Brand 2012, Bell 2012]; 7.9-8 (assay at) [Goncalves 2012a]
Temperature optimum in Homo sapiens: 30 °C (assay at) [McIlhinney 1996, Raju 1998c, Pasha 2002, Shrivastav 2008]; 25 °C (assay at) [Giang 1998, Goncalves 2012a]; 37 °C (assay at) [Seaton 2008]; 22 °C (assay at room temperature) [Brand 2012]
Thermal stability in Homo sapiens: 55.9 °C (melting temperature, N-terminal truncation mutant) [Kumar 2015]; 56.4 °C (melting temperature, wild-type) [Kumar 2015]; 58.6 °C (melting temperature, N-terminal truncation mutant, presence of myristoyl-CoA) [Kumar 2015]; 59.5 °C (melting temperature, wild-type, presence of myristoyl-CoA) [Kumar 2015]
Oxidation stability in Homo sapiens: acetonitrile, stable in 5% v/v [Raju 1996]; ethanol, stable in 10% v/v [Raju 1996]; dimethylsulfoxide, stable up to 40% [Pasha 2002]
Crystal structure in Homo sapiens: NMT1 structures in complex with reactive cognate lipid and peptide substrates [Dian 2020]
Cloning in Homo sapiens: construction of expression plasmid encoding the enzyme, lacking the first 9 amino acid residues, fused to a enterokinase cleavage site and a polyhistidine tag, overexpression in Escherichia coli DH5alpha [Raju 1996]; expression as His-tagged protein in Escherichia coli [McIlhinney 1996]; cloning of cDNA from liver mRNA, construction of 2 expression plasmids with ATG at position 28 and 211, respectively, termed h28NMT and h211NMT, functional expression in Escherichia coli and h28NMT in HEK 293 cells [Young 1997]; overexpression in COS-7 cell, isoform 1 and 2 [Giang 1998]; expression of wild-type and mutants from Escherichia coli DH5alpha [Raju 1998c]; gene cloned from cell culture and lymphocytes, in vitro translation of 2 different splice variants, DNA and amino acid sequence determination [McIlhinney 1998]; expression in Escherichia coli [Pasha 2002, Selvakumar 2005, Yamazaki 2005, Selvakumar 2007b]; codon-optimized Nef plasmid and the human NMT plasmid were cotransformed in BL21(DE3) [Breuer 2006]; recombinant expression of His6-tagged Nef:NMT complex in Escherichia coli Codon Plus (DE-)-RIL cells [Morgan 2011]; sequence comparisons [Bell 2012]
Purification in Homo sapiens: recombinant from Escherichia coli [Raju 1996, McIlhinney 1998, Pasha 2002]; recombinant His-tagged enzyme from Escherichia coli [McIlhinney 1996]; recombinant h28NMT from Escherichia coli [Young 1997]; recombinant His-tagged wild-type from Escherichia coli [Raju 1998c]; recombinant His6-tagged Nef:NMT complex by nickel affinity chromatography, two proteins are able to remain associated through immunoprecipitation and [Morgan 2011]
Application in Homo sapiens: medicine (since myristoylation has a central role in virus maturation and oncogenesis, specific NMT inhibitors might lead to potent antivirus and anticancer agents) [Selvakumar 2005]; drug development (the enzyme is a target for drug design in the treatment of epilepsy) [Lakshmikuttyamma 2008]; medicine (both NMT1 and hnRNP A2/B1 may take part in the regulation of HIV-1 RNA expression through their mutual opposite effects on the viral RNA expression in HIV-1-producing cells) [Ohta 2015]; synthesis (recombinant expression of N-myristoylated proteins in Escherichia coli can be achieved by co-expressing N-myristoyltransferase and supplementing the growth medium with myristic acid. Undesired incorporation of the 12-carbon fatty acid lauric acid can also occur, leading to heterogeneous samples. A strategy for obtaining lauryl-free samples of myristoylated proteins in both rich and minimal media) [Flamm 2016]; medicine infection of HeLa cells with coxsackievirus B3 in the presence of NMT inhibitor DDD85646 decreases capsid protein VP0 acylation at least 100fold, resulting in a defect both early and late in virus morphogenesis, which diminishes the yield of viral progeny by about 90%. Virus particles still produced consist mainly of provirions containing RNA and uncleaved VP0 and, to a substantially lesser extent, of mature virions with cleaved VP0. Neither parechoviruses nor kobuviruses are affected by DDD85646. Individual knockout of the genes encoding the two human NMT isozymes in haploid HAP1 cells demonstrates the pivotal role for isoform NMT1, with little contribution by NMT2 [Corbic Ramljak 2018]; medicine (upon inhibition of mTOR by treating MCF7 cells with rapamycin, the expression of NMT1 increases with rapamycin treatment over the period of time with a concomitant decrease in mTOR phosphorylation. Activated mammalian target of rapamycin (mTOR) is positively associated with overall survival and recurrence free survival in ER positive breast cancer patients who were later treated with tamoxifen) [Jacquier 2018]

Enzyme: EC 2.3.1.97: glycylpeptide N-tetradecanoyltransferase.
Names used in Homo sapiens: NMT [Raju 1996, McIlhinney 1996, Young 1997, Giang 1998, Raju 1998c, McIlhinney 1998, Pasha 2002, Selvakumar 2004, Ma 2003, Selvakumar 2005, Breuer 2006, Seaton 2008, Shrivastav 2008, Goncalves 2012a, Kumar 2011, Bell 2012]; N-myristoyltransferase [Selvakumar 2004, Ma 2003, Seaton 2008, Goncalves 2012a, Kumar 2011, Brand 2012, Bell 2012]; NMT-1 [Hill 2005, Morgan 2011, Brand 2012]; NMT-2 [Hill 2005]; HsNMT1 [Yamazaki 2005, Bell 2012]; myristoyltransferase type 1 [Selvakumar 2006a]; N-myristoyltransferase 2 [Selvakumar 2006b]; NMT2 [Selvakumar 2006b, Selvakumar 2007a, Ducker 2005, Lu 2005, Seaton 2008, Goncalves 2012a, Kumar 2011]; NMT1 [Ducker 2005, Lu 2005, Seaton 2008, Shrivastav 2008, Goncalves 2012a, Kumar 2011, Kumar 2015, Dian 2020]; glycylpeptide N-tetradecanoyltransferase 2 [Selvakumar 2007b]; myristoyl-CoA:protein N-myristoyltransferase 1 [Selvakumar 2007b]; myristoyl-CoA:protein N-myristoyltransferase 2 [Selvakumar 2007b]; myristoyltransferase [Selvakumar 2007b, Lakshmikuttyamma 2008]; NMT 1 [Selvakumar 2007b]; NMT 2 [Selvakumar 2007b]; peptide N-myristoyltransferase 1 [Selvakumar 2007b]; peptide N-myristoyltransferase 2 [Selvakumar 2007b]; type I N-myristoyltransferase [Selvakumar 2007b]; type II N-myristoyltransferase [Selvakumar 2007b]; N-myristoyltransferase 1 [Shrivastav 2008, Morgan 2011]; myristoyl-CoA:protein N-myristoyltransferase [Goncalves 2012a]; myristoyl-coenzyme A:protein N-myristoyltransferase [Goncalves 2012a]; HsNMT2 [Bell 2012]

References:
[Raju 1996] Raju, R.V.S.; Datla, R.S.S.; Sharma, R.K. Expression of human N-myristoyltransferase in Escherichia coli. Comparison with N-myristoyltransferases expressed in different tissues (1996), Mol. Cell. Biochem., 155, 69-76.
[McIlhinney 1996] McIlhinney, R.A.J.; McGlone, K. Immunocytochemical characterization and subcellular localization of human myristoyl-CoA: protein N-myristoyltransferase in HeLa cells (1996), Exp. Cell Res., 223, 348-356.
[Young 1997] Young, K.; Egerton, M.; Camble, R.; White, A.; McIlhinney, R.A.J. Immunochemical characterization of human N-myristoyltransferase: evidence for more than one form of the enzyme (1997), Biochem. Soc. Trans., 25, S631.
[Giang 1998] Giang, D.K.; Cravatt, B.F. A second mammalian N-myristoyltransferase (1998), J. Biol. Chem., 273, 6595-6598.
[Raju 1998c] Raju, R.V.S.; Datla, R.S.S.; Warrington, R.C.; Sharma, R.K. Effects of L-histidine and its structural analogs on human N-myristoyltransferase activity and importance of EEVEH amino acid sequence for enzyme activity (1998), Biochemistry, 37, 14928-14936.
[McIlhinney 1998] McIlhinney, R.A.; Young, K.; Egerton, M.; Camble, R.; White, A.; Soloviev, M. Characterization of human and rat brain myristoyl-CoA:protein N-myristoyltransferase: evidence for an alternative splice variant of the enzyme (1998), Biochem. J., 333, 491-495.
[Pasha 2002] Pasha, M.K.; Dimmock, J.R.; Hollenberg, M.D.; Sharma, R.K. Enhanced activity of human N-myristoyltransferase by dimethyl sulfoxide and related solvents in the presence of serine/threonine-containing peptide substrates (2002), Biochem. Pharmacol., 64, 1461-1467.
[Selvakumar 2004] Selvakumar, P.; Lakshmikuttyamma, A.; Lawman, Z.; Bonham, K.; Dimmock, J.R.; Sharma, R.K. Expression of methionine aminopeptidase 2,N-myristoyltransferase, and N-myristoyltransferase inhibitor protein 71 in HT29 (2004), Biochem. Biophys. Res. Commun., 322, 1012-1017.
[Hill 2005] Hill, B.T.; Skowronski, J. Human N-myristoyltransferases form stable complexes with lentiviral nef and other viral and cellular substrate proteins (2005), J. Virol., 79, 1133-1141.
[Ma 2003] Ma, H.H.; Yang, L.; Yang, X.Y.; Xu, Z.P.; Li, B.L. Bacterial expression, purification, and in vitro N-myristoylation of fusion hepatitis B virus preS1 with the native-type N-terminus (2003), Protein Expr. Purif., 27, 49-54.
[Selvakumar 2005] Selvakumar, P.; Lakshmikuttyamma, A.; Charavaryamath, C.; Singh, B.; Tuchek, J.; Sharma, R.K. Expression of myristoyltransferase and its interacting proteins in epilepsy (2005), Biochem. Biophys. Res. Commun., 335, 1132-1139.
[Breuer 2006] Breuer, S.; Gerlach, H.; Kolaric, B.; Urbanke, C.; Opitz, N.; Geyer, M. Biochemical indication for myristoylation-dependent conformational changes in HIV-1 Nef (2006), Biochemistry, 45, 2339-2349.
[Yamazaki 2005] Yamazaki, K.; Kaneko, Y.; Suwa, K.; Ebara, S.; Nakazawa, K.; Yasuno, K. Synthesis of potent and selective inhibitors of Candida albicans N-myristoyltransferase based on the benzothiazole structure (2005), Bioorg. Med. Chem., 13, 2509-2522.
[Selvakumar 2006a] Selvakumar, P.; Sharma, R.K. Phosphorylation and dephosphorylation of human myristoyltransferase type 1 (2006), Can. J. Physiol. Pharmacol., 84, 707-712.
[Selvakumar 2006b] Selvakumar, P.; Smith-Winsor, E.; Bonham, K.; Sharma, R.K. N-Myristoyltransferase 2 expression in human colon cancer: Cross-talk between the calpain and caspase system (2006), FEBS Lett., 580, 2021-2026.
[Selvakumar 2007a] Selvakumar, P.; Sharma, R.K. Role of calpain and caspase system in the regulation of N-myristoyltransferase in human colon cancer (Review) (2007), Int. J. Mol. Med., 19, 823-827.
[Ducker 2005] Ducker, C.E.; Upson, J.J.; French, K.J.; Smith, C.D. Two N-myristoyltransferase isozymes play unique roles in protein myristoylation, proliferation, and apoptosis (2005), Mol. Cancer Res., 3, 463-476.
[Lu 2005] Lu, Y.; Selvakumar, P.; Ali, K.; Shrivastav, A.; Bajaj, G.; Resch, L.; Griebel, R.; Fourney, D.; Meguro, K.; Sharma, R.K. Expression of N-myristoyltransferase in human brain tumors (2005), Neurochem. Res., 30, 9-13.
[Selvakumar 2007b] Selvakumar, P.; Lakshmikuttyamma, A.; Shrivastav, A.; Das, S.B.; Dimmock, J.R.; Sharma, R.K. Potential role of N-myristoyltransferase in cancer (2007), Prog. Lipid Res., 46, 1-36.
[Seaton 2008] Seaton, K.; Smith, C. N-Myristoyltransferase isozymes exhibit differential specificity for human immunodeficiency virus type 1 Gag and Nef (2008), J. Gen. Virol., 89, 288-296.
[Shrivastav 2008] Shrivastav, A.; Varma, S.; Lawman, Z.; Yang, S.H.; Ritchie, S.A.; Bonham, K.; Singh, S.M.; Saxena, A.; Sharma, R.K. Requirement of N-myristoyltransferase 1 in the development of monocytic lineage (2008), J. Immunol., 180, 1019-1028.
[Lakshmikuttyamma 2008] Lakshmikuttyamma, A.; Selvakumar, P.; Tuchek, J.; Sharma, R. Myristoyltransferase and calcineurin: novel molecular therapeutic target for epilepsy (2008), Prog. Neurobiol., 84, 77-84.
[Goncalves 2012a] Goncalves, V.; Brannigan, J.A.; Thinon, E.; Olaleye, T.O.; Serwa, R.; Lanzarone, S.; Wilkinson, A.J.; Tate, E.W.; Leatherbarrow, R.J. A fluorescence-based assay for N-myristoyltransferase activity (2012), Anal. Biochem., 421, 342-344.
[Morgan 2011] Morgan, C.R.; Miglionico, B.V.; Engen, J.R. Effects of HIV-1 Nef on human N-myristoyltransferase 1 (2011), Biochemistry, 50, 3394-3403.
[Kumar 2011] Kumar, S.; Singh, B.; Dimmock, J.R.; Sharma, R.K. N-myristoyltransferase in the leukocytic development processes (2011), Cell Tissue Res., 345, 203-211.
[Brand 2012] Brand, S.; Cleghorn, L.A.; McElroy, S.P.; Robinson, D.A.; Smith, V.C.; Hallyburton, I.; Harrison, J.R.; Norcross, N.R.; Spinks, D.; Bayliss, T.; Norval, S.; Stojanovski, L.; Torrie, L.S.; Frearson, J.A.; Brenk, R.; Fairlamb, A.H.; Ferguson, M.A.; Read, K.D.; Wyatt, P.G.; Gilbert, I.H. Discovery of a novel class of orally active trypanocidal N-myristoyltransferase inhibitors (2012), J. Med. Chem., 55, 140-152.
[Bell 2012] Bell, A.S.; Mills, J.E.; Williams, G.P.; Brannigan, J.A.; Wilkinson, A.J.; Parkinson, T.; Leatherbarrow, R.J.; Tate, E.W.; Holder, A.A.; Smith, D.F. Selective inhibitors of protozoan protein N-myristoyltransferases as starting points for tropical disease medicinal chemistry programs (2012), PLoS Negl. Trop. Dis., 6, e1625.
[Ohta 2015] Ohta, H.; Takamune, N.; Kishimoto, N.; Shoji, S.; Misumi, S. N-Myristoyltransferase 1 enhances human immunodeficiency virus replication through regulation of viral RNA expression level (2015), Biochem. Biophys. Res. Commun., 463, 988-993.
[Flamm 2016] Flamm, A.G.; Le Roux, A.L.; Mateos, B.; Diaz-Lobo, M.; Storch, B.; Breuker, K.; Konrat, R.; Pons, M.; Coudevylle, N. N-Lauroylation during the expression of recombinant N-myristoylated proteins: implications and solutions (2016), ChemBioChem, 17, 82-89.
[Perinpanayagam 2013] Perinpanayagam, M.; Beauchamp, E.; Martin, D.; Sim, J.; Yap, M.; Berthiaume, L. Regulation of co-and post-translational myristoylation of proteins during apoptosis: Interplay of N-myristoyltransferases and caspases (2013), FASEB J., 27, 811-821.
[Kumar 2015] Kumar, S.; Sharma, R. N-terminal region of the catalytic domain of human N-myristoyltransferase 1 acts as an inhibitory module (2015), PLoS ONE, 10, e0127661.
[Soupene 2016] Soupene, E.; Kao, J.; Cheng, D.; Wang, D.; Greninger, A.; Knudsen, G.; DeRisi, J.; Kuypers, F. Association of NMT2 with the acyl-CoA carrier ACBD6 protects the N-myristoyltransferase reaction from palmitoyl-CoA (2016), J. Lipid Res., 57, 288-298 .
[Dian 2020] Dian, C.; Perez-Dorado, I.; Riviere, F.; Asensio, T.; Legrand, P.; Ritzefeld, M.; Shen, M.; Cota, E.; Meinnel, T.; Tate, E.; Giglione, C. High-resolution snapshots of human N-myristoyltransferase in action illuminate a mechanism promoting N-terminal Lys and Gly myristoylation (2020), Nat. Commun., 11, 1132 .
[Corbic Ramljak 2018] Corbic Ramljak, I.; Stanger, J.; Real-Hohn, A.; Dreier, D.; Wimmer, L.; Redlberger-Fritz, M.; Fischl, W.; Klingel, K.; Mihovilovic, M.D.; Blaas, D.; Kowalski, H. Cellular N-myristoyltransferases play a crucial picornavirus genus-specific role in viral assembly, virion maturation, and infectivity (2018), PLoS Pathog., 14, e1007203 .
[Jacquier 2018] Jacquier, M.; Kuriakose, S.; Bhardwaj, A.; Zhang, Y.; Shrivastav, A.; Portet, S.; Varma Shrivastav, S. Investigation of novel regulation of N-myristoyltransferase by mammalian target of rapamycin in breast cancer cells (2018), Sci. Rep., 8, 12969 .